Spinocerebellar ataxia
KEGG network variation map nt06462, Homo sapiens
Category: Disease view; Neurodegenerative disease

## Members
- mGluR1-TRPC3 signaling pathway (N00953): Glutamate -> GRM1 -> GNAQ -> PLCB -> IP3 -> ITPR -> Ca2+ -> PKC -| TRPC3 -> Ca2+
- Mutation-caused aberrant SPTBN2 to mGluR1-TRPC3 signaling pathway (N00960): SPTBN2* -| GRM1 -> GNAQ -> PLCB -> IP3 -> ITPR -> Ca2+
- Mutation-activated GRM1 to mGluR1-TRPC3 signaling pathway (N00954): Glutamate -> GRM1* -> GNAQ -> PLCB -> IP3 -> ITPR -> Ca2+
- Mutation-activated ITPR1 to mGluR1-TRPC3 signaling pathway (N00958): Glutamate -> GRM1 -> GNAQ -> PLCB -> IP3 -> ITPR1* -> Ca2+
- ITPR1-reduced expression to mGluR1-TRPC3 signaling pathway (N00959): Glutamate -> GRM1 -> GNAQ -> PLCB -> IP3 -> ITPR1* // Ca2+
- Mutation-inactivated PRKCG to mGluR1-TRPC3 signaling pathway (N00955): Glutamate -> GRM1 -> GNAQ -> PLCB -> IP3 -> ITPR -> Ca2+ -> PRKCG* // TRPC3
- Mutation-activated PRKCG to mGluR1-TRPC3 signaling pathway (N00956): Glutamate -> GRM1 -> GNAQ -> PLCB -> IP3 -> ITPR -> Ca2+ -> PRKCG* -| TRPC3
- Mutation-activated TRPC3 to mGluR1-TRPC3 signaling pathway (N00961): TRPC3* -> Ca2+
- mGluR5-Ca2+ -apoptotic pathway (N00984): Glutamate -> GRM5 -> GNAQ -> PLCB -> IP3 -> ITPR -> Ca2+ -- MCU -> Ca2+(mito) -- MPTP -> CYCS == APAF1 -> CASP9 -> (CASP3,CASP7)
- Mutation-caused abberant ATXN2/3 to mGluR5-Ca2+ -apoptotic pathway (N00957): Glutamate -> GRM1 -> GNAQ -> PLCB -> IP3 -> (ITPR1+(ATXN2*,ATXN3*)) -> Ca2+ -- MCU -> Ca2+(mito) -- MPTP -> CYCS
- VGCC-Ca2+ -apoptotic pathway (N00967): Ca2+(extracellular) -- VGCC -> Ca2+ -- MCU -> Ca2+(mito) -- MPTP -> CYCS == APAF1 -> CASP9 -> (CASP3,CASP7)
- Mutation-activated CACNA1A to VGCC-Ca2+ -apoptotic pathway (N00968): Ca2+(extracellular) -- CACNA1A* -> Ca2+
- Mutation-inactivated CACNA1A to VGCC-Ca2- -apoptotic pathway (N00969): Ca2+(extracellular) // CACNA1A* // Ca2+
- Transport of calcium (N00970): Glutamate -> NMDAR -> Ca2+
- Mutation-caused aberrant PDYN to transport of calcium (N00971): PDYN* -> NMDAR -> Ca2+
- Transport of potassium (N00972): K+ -- KCNC -> K+(extracellular)
- Mutation-inactivated KCNC3 to transport of potassium (N00973): K+ // KCNC3* // K+(extracellular)
- Transport of potassium (N00974): K+ -- KCND -> K+(extracellular)
- Mutation-inactivated KCND3 to transport of potassium (N00975): K+ // KCND3* // K+(extracellular)
- Autophagy-vesicle nucleation/elongation/maturation, mTORC1-PI3KC3-C1 (N00155): mTORC1 -> ULK1_complex -> PI3KC3-C1
- Mutation-inactivated ATXN3 to autophagy-vesicle nucleation (N00962): ATXN3* // (BECN1+PIK3C3+ATG14+PIK3R4+AMBRA1)
- RELN-VLDLR-PI3K signaling pathway (N00963): RELN -> VLDLR == DAB1 -> PI3K -> PIP3 -> AKT -| (TSC1+TSC2) -| RHEB -> MTOR -> S6K
- DAB1-overexpression to RELN-VLDLR-PI3K signaling pathway (N00964): RELN -> VLDLR == DAB1* -> PI3K -> PIP3 -> AKT
- RORA-mediated transcription (N00965): (RORA+KAT5) => (ITPR1,SLC1A6,GRM1)
- Mutation-caused aberrant ATXN1 to RORA-mediated transcription (N00966): ATXN1* -| (RORA+KAT5) => (ITPR1,SLC1A6,GRM1)

## Diseases
- Spinocerebellar ataxia (H00063)

## Cross-references
- PATH: hsa05017
